# Riboflavin metabolism (pae00740)

Organism: Pseudomonas aeruginosa PAO1
Source: PAMDB

## Proteins
3,4-dihydroxy-2-butanone 4-phosphate synthase (ribB, PA4054); Alpha-ribazole phosphatase (cobC, PA1276); acetylpolyamine aminohydrolase (aphA, PA1409); FMN reductase (ssuE, PA3446); GTP cyclohydrolase-2 (ribA, PA4047); Riboflavin biosynthesis protein ribD (ribD, PA4056); Riboflavin biosynthesis protein ribF (ribF, PA4561); Riboflavin synthase alpha chain (ribE, PA4053)

## Metabolites
2,5-Diamino-6-(5'-phosphoribosylamino)-4-pyrimidineone; 2,5-Diamino-6-hydroxy-4-(5-phosphoribosylamino)pyrimidine; 3,4-Dihydroxy-2-butanone-4-P; 5-Amino-6-(5'-phosphoribosylamino)uracil; 5-Amino-6-ribitylamino uracil; 6,7-Dimethyl-8-(1-D-ribityl)lumazine; ADP; Adenosine triphosphate; Ammonia; D-Ribulose 5-phosphate; FAD; FADH2; FMNH; Flavin Mononucleotide; Formic acid; Guanosine triphosphate; Hydrogen ion; Hydroquinone; N1-(5-Phospho-a-D-ribosyl)-5,6-dimethylbenzimidazole; NAD; NADH; NADP; NADPH; Nicotinamide ribotide; Nicotinic acid; Oxygen; Phosphate; Pyrophosphate; Riboflavin; Water